Androgen receptors beyond prostate cancer: an old marker as a new target
Androgen receptors beyond prostate cancer: an old marker as a new target. Javier Munoz, et al. Oncotarget. 2015 Jan;6(2):592-603. PMC4359241, F3

The mTORC2/AKT/AR pathway (red arrows) leads to tumor cell proliferation. Rapamycin combined with bicalutamide has an apoptosis-inducing effect in prostate cancer. Rapamycin inhibits both mTOR complexes, mTORC1 with raptor and mTORC2 with rictor; nevertheless abrogation of mTORC2, a kinase for AKT phosphorylation, further inhibits the AR transcription cascade in an AKT-dependent manner. As a counterpoint, abrogation of mTORC1 produces AKT/AR-independent apoptosis, though it continues to stimulate the AR transcriptional cascade and AKT phosphorylation. According to the suggested cross-talk, it would take a combination of androgen blockade plus mTOR inhibitors to fully abrogate the mTORC2/AKT/AR pathway. Barnett et al. [] found that, out of 47 tumors evaluable by immunohistochemistry, 36% had PTEN loss which was associated with an increased relapse in high risk prostate cancer treated with chemotherapy followed by surgery. PTEN loss activates the AKT/mTOR pathway [] thus supporting the use of mTOR inhibitors in this condition. Abbreviations: AR, androgen receptor; AKT, aKT serine/threonine kinase.

Automatic matches of the figure's words to Homo sapiens gene names (unchecked): MTOR, AR, RICTOR
